Pathway figure: Evidence-Based Chemotherapy for Oral Cancer: Focus on Drug Resistance Related to the Epithelial-Mesenchymal Transition
Paper: Overview of Evidence-Based Chemotherapy for Oral Cancer: Focus on Drug Resistance Related to the Epithelial-Mesenchymal Transition. Jingjing Sha, et al. Biomolecules. 2021 Jun;11(6):893. PMC8234904, F1

Caption: Binding of EMT-AFTs, such as Snail, TWIST, and ZEB1, to E-boxes in the promoter suppresses E-cadherin gene expression, which is the hallmark of EMT. The cells then acquire mesenchymal features and migration capability, and even the stem-cell-like features of the so-called cancer stem cells (CSCs). Moreover, several complex signaling pathways, such as the PI3K/AKT pathway, TGF-β pathway, Notch pathway, etc., participate in regulating the expression of EMT-AFTs, forming a feedforward loop that promotes the EMT process [,].
